Positive feedback loops in apoptosis
Understanding MAPK Signaling Pathways in Apoptosis. Jicheng Yue, et al. Int J Mol Sci. 2020 Apr;21(7):2346. PMC7177758, F3

Positive feedback loops in apoptosis. (A) Caspases, kinases, and Bcl-2 family members are functionally linked in positive feedback loops to induce cell death. (1) Cytochrome c release from the mitochondria, a meeting point in the cell death pathways, induces caspase activation. Caspase-9 and subsequent caspase-3 activation produces Bcl-2 proteolysis, which in turn promotes more cytochrome c release []. (2) Caspase-3 induces proteolysis and constitutive activation of MEKK1 (MAPK/ERK kinase kinase 1), that promotes cytochrome c release and caspase-9/-3 activation though JNK/p38 activation [,,]. (3 and 4) Caspase-3 [,] or caspase-8 [] induce Bid proteolysis (tBid), which in turn promotes cytochrome c release and caspase activation. (5) Caspase-3 is activated by caspase-9, which in turn can induce proteolysis and full activation of caspase-9 [,]. (B) ROS (reactive oxygen species) generation and ASK1 (apoptosis signal-regulating kinase 1) activation are sustained by multiple positive feedback loops. (1) NADPH oxidase generates ROS and activates ASK1 and JNK, which in turn activates NADPH oxidase [,]. (2 and 3) JNK and/or p38 activation, induced by ROS, produces p53 activation, which in turn induces ROS generation [,]. (4) Sustained activation of p38 increases ROS production, which in turn activates ASK1 and p38 [,]. (5) ASK1 activation induces the accumulation of Daxx protein, which in turn further activates ASK1 []. (6) ASK1 induces transcription of cyclin D1 through AP-1 (activator protein 1) activation, which in turn increases ASK1 levels via the Rb-E2F (retinoblastoma-E2F transcription factor) pathway []. (7) Ceramide activates the ASK1 and JNK signaling pathway, which in turn activates neutral sphingomyelinase (nSMase), thus increasing ceramide production [,]. The loops represented in the figure do not necessarily take place in the same cell and at the same time. Some loops are activated by a specific stimulus or in a certain cell type. Symbols used: activation (), inhibition (―•).

Candidate Homo sapiens genes, from OCR of the figure and alias matching: DAXX, BID, CCND1
